Organism: Homo sapiens
Source: miRTarBase
Content: experimentally tested microRNA to target interactions; genes are those of the organism named

Weak evidence from HITS-CLIP, PMID 19536157 (3):
- ADAM22 (ADAM metallopeptidase domain 22)
- MAP3K2 (mitogen-activated protein kinase kinase kinase 2)
- NLRP12 (NLR family pyrin domain containing 12)

Weak evidence from HITS-CLIP, PMID 23313552 (8):
- SMC1A (structural maintenance of chromosomes 1A)
- RUFY2 (RUN and FYVE domain containing 2)
- FKBP15 (FKBP prolyl isomerase family member 15)
- GFPT1 (glutamine--fructose-6-phosphate transaminase 1)
- EDEM3 (ER degradation enhancing alpha-mannosidase like protein 3)
- PCSK6 (proprotein convertase subtilisin/kexin type 6)
- SLC6A8 (solute carrier family 6 member 8)
- CD164 (CD164 molecule)

Weak evidence from HITS-CLIP, PMID 23824327 (18):
VPS45, PAN2, ARL4C, KCNN3, ACER3, HPS4, LEAP2, COX17, GNPNAT1, CELSR3, PER1, MKX, RXRA, EEF1AKMT2, LRP10, LINC00598, ZNF275, TRMT10C

Weak evidence from HITS-CLIP, PMID 28735896 (2):
PFKFB3, VGLL3

Weak evidence from PAR-CLIP, PMID 20371350 (6):
- AGO4 (argonaute RISC component 4)
- CDK6 (cyclin dependent kinase 6)
- H3-3A (H3.3 histone A)
- IL21R (interleukin 21 receptor)
- MTX3 (metaxin 3)
- ZBTB33 (zinc finger and BTB domain containing 33)

Weak evidence from PAR-CLIP, PMID 21572407 (5):
- ZFX (zinc finger protein X-linked)
- PURA (purine rich element binding protein A)
- SAMD12 (sterile alpha motif domain containing 12)
- DUSP8 (dual specificity phosphatase 8)
- MORF4L1 (mortality factor 4 like 1)

Weak evidence from PAR-CLIP, PMID 22012620 (6):
- PROX2 (prospero homeobox 2)
- KMT2B (lysine methyltransferase 2B)
- HNRNPD (heterogeneous nuclear ribonucleoprotein D)
- DPYSL2 (dihydropyrimidinase like 2)
- RAPGEF3 (Rap guanine nucleotide exchange factor 3)
- SLC28A2 (solute carrier family 28 member 2)

Weak evidence from PAR-CLIP, PMID 22100165 (1):
- ZDHHC21 (zDHHC palmitoyltransferase 21)

Weak evidence from PAR-CLIP, PMID 23446348 (1):
- DYNLT1 (dynein light chain Tctex-type 1)

Weak evidence from PAR-CLIP, PMID 23592263 (5):
BTG2, TMOD3, CNBP, UBR7, XPOT

Weak evidence from PAR-CLIP, PMID 24398324 (1):
TNRC6A

Weak evidence from PAR-CLIP, PMID 26701625 (2):
ANP32B, PXN

microRNA: hsa-miR-6782-3p
